GATA3: innate immunity interactions
Curated in InnateDB. Organism: Homo sapiens.

Complex of 3 interactors (physical association). chromatin immunoprecipitation assay, epithelial cell, medullary breast carcinoma cell, PMID 25479686
ELAVL1 interacts with GATA3 (physical association). pull down, T cell, T-lymphocyte cell line, PMID 21613615
GATA3 interacts with BATF (physical association; BATF dna). chromatin immunoprecipitation assay, T-helper 1 cell, peripheral blood, PMID 23232398
GATA3 interacts with BCL6 (physical association; BCL6 dna). chromatin immunoprecipitation assay, T-helper 1 cell, peripheral blood, PMID 23232398
GATA3 interacts with CCR1 (physical association; CCR1 dna). chromatin immunoprecipitation assay, T-helper 1 cell, peripheral blood, PMID 23232398
GATA3 interacts with CCR2 (physical association; CCR2 dna). chromatin immunoprecipitation assay, T-helper 1 cell, peripheral blood, PMID 23232398
GATA3 interacts with CCR3 (physical association; CCR3 dna). chromatin immunoprecipitation assay, T cell, T-lymphocyte cell line, PMID 23636060; chromatin immunoprecipitation assay, T-helper 1 cell, peripheral blood, PMID 23232398
GATA3 interacts with CCR5 (physical association; CCR5 dna). chromatin immunoprecipitation assay, T-helper 1 cell, peripheral blood, PMID 23232398
GATA3 interacts with CCR9 (physical association; CCR9 dna). chromatin immunoprecipitation assay, T-helper 1 cell, peripheral blood, PMID 23232398
GATA3 interacts with CCRL2 (physical association; CCRL2 dna). chromatin immunoprecipitation assay, T-helper 1 cell, peripheral blood, PMID 23232398
GATA3 interacts with CEBPD (physical association; GATA3 dna). chromatin immunoprecipitation array, keratinocyte, breast, PMID 21072181
GATA3 interacts with CXCR3 (physical association; CXCR3 dna). chromatin immunoprecipitation assay, T-helper 1 cell, peripheral blood, PMID 23232398
GATA3 interacts with CXCR6 (physical association; CXCR6 dna). chromatin immunoprecipitation assay, T-helper 1 cell, peripheral blood, PMID 23232398
GATA3 interacts with ETS1 (physical association; ETS1 dna). chromatin immunoprecipitation assay, T-helper 1 cell, peripheral blood, PMID 23232398
GATA3 interacts with EZH2 (physical association). chromatin immunoprecipitation assay, epithelial cell, medullary breast carcinoma cell, PMID 25479686
GATA3 interacts with FUT7 (physical association; FUT7 dna). chromatin immunoprecipitation assay, T cell, T-lymphocyte cell line, PMID 17075044
GATA3 interacts with GFI1 (physical association; GFI1 dna). chromatin immunoprecipitation assay, T-helper 1 cell, peripheral blood, PMID 23232398
GATA3 interacts with HDAC3 (physical association). affinity chromatography technology, PMID 17075044; coimmunoprecipitation, T cell, T-lymphocyte cell line, PMID 17075044
GATA3 interacts with HDAC5 (physical association). affinity chromatography technology, PMID 17075044; coimmunoprecipitation, T cell, T-lymphocyte cell line, PMID 17075044
GATA3 interacts with HOPX (physical association; HOPX dna). chromatin immunoprecipitation assay, T-helper 1 cell, peripheral blood, PMID 23232398
GATA3 interacts with IFNG (physical association; IFNG dna). chromatin immunoprecipitation assay, T-helper 1 cell, peripheral blood, PMID 23232398
GATA3 interacts with IKZF1 (physical association; IKZF1 dna). chromatin immunoprecipitation assay, T-helper 1 cell, peripheral blood, PMID 23232398
GATA3 interacts with IL18R1 (physical association; IL18R1 dna). chromatin immunoprecipitation assay, T-helper 1 cell, peripheral blood, PMID 23232398
GATA3 interacts with IL18RAP (physical association; IL18RAP dna). chromatin immunoprecipitation assay, T-helper 1 cell, peripheral blood, PMID 23232398
GATA3 interacts with IL1R1 (physical association; IL1R1 dna). chromatin immunoprecipitation assay, T-helper 1 cell, peripheral blood, PMID 23232398
GATA3 interacts with IL1RL1 (physical association; IL1RL1 dna). chromatin immunoprecipitation assay, T-helper 1 cell, peripheral blood, PMID 23232398
GATA3 interacts with IL1RL2 (physical association; IL1RL2 dna). chromatin immunoprecipitation assay, T-helper 1 cell, peripheral blood, PMID 23232398
GATA3 interacts with IL2RA (physical association; IL2RA dna). chromatin immunoprecipitation assay, T-helper 1 cell, peripheral blood, PMID 23232398
GATA3 interacts with IL4R (physical association). chromatin immunoprecipitation assay, T-helper 1 cell, peripheral blood, PMID 23232398
GATA3 interacts with IRF1 (physical association; IRF1 dna). chromatin immunoprecipitation assay, T-helper 1 cell, peripheral blood, PMID 23232398
GATA3 interacts with KPNA2 (physical association). anti bait coimmunoprecipitation, lymphocyte, T-lymphocyte cell line, PMID 19080345
GATA3 interacts with LMO2 (physical association). affinity chromatography technology, PMID 9819382; pull down, PMID 9020185
GATA3 interacts with MAF (physical association; MAF dna). chromatin immunoprecipitation assay, T-helper 1 cell, peripheral blood, PMID 23232398
GATA3 interacts with NFATC2 (physical association). anti bait coimmunoprecipitation, lymphocyte, T-lymphocyte cell line, PMID 22226971
GATA3 interacts with NFATC2 (physical association; NFATC2 dna). chromatin immunoprecipitation assay, T-helper 1 cell, peripheral blood, PMID 23232398
GATA3 interacts with PGR (physical association). chromatin immunoprecipitation assay, epithelial cell, medullary breast carcinoma cell, PMID 25479686
GATA3 interacts with PRDM1 (physical association; PRDM1 dna). chromatin immunoprecipitation assay, T-helper 1 cell, peripheral blood, PMID 23232398
GATA3 interacts with PRKACA (phosphorylation reaction). protein kinase assay, epithelial cell, medullary breast carcinoma cell, PMID 25479686
GATA3 interacts with RBPJ (physical association; RBPJ dna). chromatin immunoprecipitation assay, T-helper 1 cell, peripheral blood, PMID 23232398
GATA3 interacts with RUNX1 (physical association; RUNX1 dna). chromatin immunoprecipitation assay, T-helper 1 cell, peripheral blood, PMID 23232398
GATA3 interacts with STAT1 (physical association; STAT1 dna). chromatin immunoprecipitation assay, T-helper 1 cell, peripheral blood, PMID 23232398
GATA3 interacts with STAT4 (physical association; STAT4 dna). chromatin immunoprecipitation assay, T-helper 1 cell, peripheral blood, PMID 23232398
GATA3 interacts with STAT5A (physical association; STAT5A dna). chromatin immunoprecipitation assay, T-helper 1 cell, peripheral blood, PMID 23232398
GATA3 interacts with XCR1 (physical association; XCR1 dna). chromatin immunoprecipitation assay, T-helper 1 cell, peripheral blood, PMID 23232398
GATA3 physically interacts with AR (physical interaction; GATA3 as Transcription factor). coimmunoprecipitation, epithelial cell, prostate cancer cell line, PMID 17011549
IL13 interacts with GATA3 (physical association; IL13 dna). unspecified method, PMID 11893731; chromatin immunoprecipitation assay, T cell, peripheral blood, PMID 22039304; chromatin immunoprecipitation assay, lymphocyte, T-lymphocyte cell line, PMID 22226971; chromatin immunoprecipitation assay, T-helper 2 cell, peripheral blood mononuclear cell, PMID 21849680; chromatin immunoprecipitation assay, lymphocyte, T-lymphocyte cell line, PMID 19080345; chromatin immunoprecipitation assay, CD4-positive, alpha-beta T cell, umbilical cord, PMID 21989417; chromatin immunoprecipitation assay, lymphocyte, T-lymphocyte cell line, PMID 23796028; chromatin immunoprecipitation assay, T-helper 1 cell, peripheral blood, PMID 23232398
IL4 interacts with GATA3 (physical association; IL4 dna). unspecified method, PMID 16266280; chromatin immunoprecipitation assay, T cell, peripheral blood, PMID 22039304; chromatin immunoprecipitation assay, lymphocyte, T-lymphocyte cell line, PMID 22226971; chromatin immunoprecipitation assay, T-helper 2 cell, peripheral blood mononuclear cell, PMID 21849680; chromatin immunoprecipitation assay, CD4-positive, alpha-beta T cell, umbilical cord, PMID 21989417
IL5 interacts with GATA3 (physical association; IL5 dna). unspecified method, PMID 11579103; unspecified method, PMID 9234684; chromatin immunoprecipitation assay, T-helper 2 cell, peripheral blood mononuclear cell, PMID 21849680
LMO1 interacts with GATA3 (physical association). affinity chromatography technology, PMID 9819382; pull down, PMID 9020185